Tubulin gamma
Signalling relations curated in SPIKE. Organism: Homo sapiens.
important in the nucleation and polar orientation of microtubules. It is found primarily in centrosomes and spindle pole bodies, since these are the areas of most abundant microtubule nucleation. In these organelles, several ?-tubulin and other protein molecules are found in complexes known as ?-tubulin ring complexes (?-TuRCs), which chemically mimic the (+) end of a microtubule and thus allow microtubules to bind. ?-tubulin also has been isolated as a dimer and as a part of a ?-tubulin small complex (?TuSC), intermediate in size between the dimer and the ?TuRC. 

Family with members: TUBGCP4, TUBGCP5, TUBGCP6, TUBG2, TUBGCP2, TUBG1, TUBGCP3
Upstream: BRCA1 inhibits (-) Tubulin gamma by ubiquitination. Ubiquitination of gamma-tubulin inhibits its ability to nucleate microtubules and also disrupts the anchoring of c-tubulin to the centrosome [Hubert 2011, PMID 21951856]
Downstream: Tubulin gamma activates (+) Microtubules by physical interaction, acting on Tubulin alpha [Hubert 2011, PMID 21951856]
Interacts with: CDK5RAP3 (IP) [PMID 21465471]; RAD51 (IP) [PMID 15897881]